Organism: Opitutus terrae (strain DSM 11246 / JCM 15787 / PB90-1)

Sub-pathway: GMP from XMP (L-Gln route)
Step 1 of 1: GMP synthase [glutamine-hydrolyzing], gene guaA (Oter_0192), UniProt B1ZNB4, EC 6.3.5.2
  XMP + L-glutamine + ATP + H2O = GMP + L-glutamate + AMP + diphosphate + 2 H(+) [RHEA:11680]
  Evidence for the pathway: by sequence model

Pathway: GMP biosynthesis (purine metabolism) in Opitutus terrae (strain DSM 11246 / JCM 15787 / PB90-1).
